# cacna2d
Organism: Homo sapiens
Source: Surfaceome, functional category of intercellular communication
Parent category: transporter

Members (1):
CACHD1